Organophosphonates
Mus musculus, Comparative Toxicogenomics Database, MeSH D063065

Organophosphonates results in decreased activity of protein:
- Faah, Mgll (PMID 24361246)

Effects on cell and tissue processes:
- AM 251 inhibits the reaction [Organophosphonates results in increased triglyceride biosynthetic process], in Plasma (PMID 24361246)
- Organophosphonates results in increased triglyceride biosynthetic process, in Plasma (PMID 24361246)
